4-cresol
Bos taurus, Comparative Toxicogenomics Database, MeSH C032538

4-cresol results in decreased activity of protein:
- DBH (PMID 2306476)
